A compound

Properties:
  Formula: C5H9NO3
  Exact mass: 131.0582
  Mol weight: 131.13

Reactions:
  L-Proline + 2-Oxoglutarate + Oxygen <=> this compound + Succinate + CO2 (R09572, EC 1.14.11.28)
  this compound <=> 1-Pyrroline-2-carboxylate + H2O (R11625, EC 4.2.1.171)

Pathways:
  Arginine and proline metabolism (map00330)

Name of this compound: cis-3-Hydroxy-L-proline
KEGG compound C19706
Also called: cis-3-Hydroxyproline

Cross-references:
  PubChem: 135626174
  ChEBI: 55479
  PDB-CCD: G8X[PDBj]
